EC 3.2.1.185: non-reducing end beta-L-arabinofuranosidase

Class: Hydrolases (EC 3.-.-.-) > Glycosylases (EC 3.2.-.-) > Glycosidases, i.e. enzymes hydrolyzing O- and S-glycosyl compounds (EC 3.2.1.-)
Reaction catalysed:
- beta-L-arabinofuranosyl-(1->2)-beta-L-arabinofuranose + H2O = 2 beta-L-arabinofuranose
Rhea reactions: beta-L-arabinofuranosyl-(1->2)-beta-L-arabinofuranose + H2O = 2 beta-L-arabinofuranose (RHEA:36051)
Comments:
- The enzyme, which was identified in the bacterium Bifidobacterium longum JCM1217, removes the beta-L-arabinofuranose residue from the non-reducing end of multiple substrates, including beta-L-arabinofuranosyl-hydroxyproline (Ara-Hyp), Ara2-Hyp, Ara3-Hyp, and beta-L-arabinofuranosyl-(1->2)-1-O-methyl-beta-L-arabinofuranose.
- In the presence of 1-alkanols, the enzyme demonstrates transglycosylation activity, retaining the anomeric configuration of the arabinofuranose residue. cf. EC 3.2.1.55.
Cofactors recorded on its proteins: Zn(2+) (1)

Swiss-Prot proteins (1 in 1 organisms):
- Bifidobacterium longum subsp. longum (strain ATCC 15707 / DSM 20219 / JCM 1217 / NCTC 11818 / E194b): hypBA1 (E8MGH8)
